rhodostomin
organism not stated, Comparative Toxicogenomics Database, MeSH C072026

Effects on cell and tissue processes:
- rhodostomin inhibits the reaction [[Dexamethasone co-treated with 1-Methyl-3-isobutylxanthine co-treated with INS] results in increased adipose tissue development], in Adipocytes (PMID 16197920)
